Apcs: innate immunity interactions
Curated in InnateDB. Organism: Mus musculus.

Egr1 interacts with Apcs (physical association). chromatin immunoprecipitation assay, stem cell, embryo, PMID 19417216